CATSPER2
Organism: Homo sapiens
Protein name: Cation channel sperm-associated protein 2

Ligands in cell-cell communication lists:
- Progesterone: listed by MetaLinksDB; metabolite activation
- Prostaglandin E1: listed by MetaLinksDB; metabolite activation
- Prostaglandin E2: listed by MetaLinksDB; metabolite activation
- Prostaglandin F1a: listed by MetaLinksDB; metabolite activation